Pathway figure: Working model
Paper: Wnt ligands regulate Tkv expression to constrain Dpp activity in the Drosophila ovarian stem cell niche. Lichao Luo, et al. J Cell Biol. 2015 May 25;209(4):595-608. PMC4442805, F7
Possible Drosophila melanogaster genes, matched automatically to the figure's text: arm, lgs, pygo, tkv, ec, tf, Gsc, cb, dpp, CAP

Caption: The working model. In Drosophila ovarian stem cell niche, cap cells produce several signaling molecules including Dpp and Wnts. Dpp promotes GSC self-renewal by activating downstream (indicated by pMad). Wnts function in ECs via the canonical signaling pathway to promote Tkv expression, which in turn removes excess of cap cell–produced Dpp independent of the canonical Dpp signaling pathway and prevents Dpp activity outside the niche. Thus, the Drosophila GSC niche helps to define its own niche activity.
